Protein: Ctla4 (cytotoxic T-lymphocyte-associated protein 4)
Species: Mus musculus
Database: PhosphoSitePlus regulatory sites
Protein type: Immunoglobulin superfamily; Membrane protein, integral
UniProt: P09793

Modified sites with a known effect (2):
- Y201 phosphorylation: SPLTTGVyVKMPPTE | function: molecular association, regulation; receptor internalization, altered; intracellular localization | protein binding: JAK2 (induced); SHP-2 (induced) | note: Phosphorylation of Y201 in Jurkat cells correlated with cell surface accumulation of CTLA-4.;  increases surface level expression, Treg-cell function, increased IL-4 production, increased FoxP3 expression | PMID 10842319; 24648182; 9973379
- Y218 phosphorylation: CEKQFQPyFIPIN__ | function: molecular association, regulation | protein binding: SHP-2 (induced) | PMID 9973379
